Candidate Homo sapiens genes, from OCR of the figure and alias matching: MAP3K5, PTEN, ADCY5, PNPLA4, AKR1C4, DHRS3, IGFBP3, RDH12, MAP3K1, ZBTB16, PML, TRIM24, SMARCD3

Caption: A depiction of the regulators of RAR signaling identified in each dataset, modified from Ingenuity Pathway Analysis and based upon its database. The mRNAs that were greater on day 20 of pregnancy are depicted in gold, whereas those that were less on day 20 of pregnancy are depicted in blue. Components of the pathway not regulated in the present dataset are shown in black boxes. mRNAs that were only regulated in dataset 1 are labeled (1) and those only regulated in dataset 2 are labeled (2). Conversion of retinyl esters and retinol to retinoic acid can occur via the enzymatic action of PNPLA4, AKR1C4, DHRS3, and RDH12, all of which were regulated in the CL during early pregnancy. Retinoic acid inhibits the activity of MAP3K5 via increased phosphorylation of PTEN and activation of the PTEN pathway, and increases activation of adenylate cyclase (ADCY5), leading to phosphorylation of RAR by protein kinase A (PKA). Downregulation of MAP3K5 may ultimately lead to a reduced activation of the AP-1 complex (FOS/JUN), through a reduction in JNK signaling. The AP-1 complex may also be inhibited by the RAR/RXR heterodimer, and there may also be other protein–protein interactions between these two transcription factors. MAP3K1 inhibits the binding activity of SMRT. Both SMRT and ZBTB16 can bind to RAR prior to heterodimer formation and inhibit the activity of RAR. PML, TRIM 24, and SMARCD3 can all increase the activation and thus the transcriptional activity of the RAR/RXR heterodimer. Ultimately, alterations in these pathways regulate the activity of the RAR/RXR transcription factor, leading to downstream effects on retinoic acid-regulated genes, including AKR1C4, DHRS3, IGFBP3, and RDH12. FOS, fos proto-oncogene, AP-1 transcription factor subunit; JNK, c-Jun N-terminal kinases; JUN, jun proto-oncogene, AP-1 transcription factor subunit; PKA, protein kinase A; PTEN, phosphatase and tensin homolog; RXR, retinoid X receptor.
Paper: Insights from two independent transcriptomic studies of the bovine corpus luteum during pregnancy. Camilla H K Hughes, et al. J Anim Sci. 2022 Jul;100(7):skac115. PMC9246655, F4
Pathway figure: Insights from two independent transcriptomic studies of the bovine corpus luteum during pregnancy
